Relations between molecules in a Homo sapiens pathway from HumanCyc.
Pathway Commons derived these pairs by rule from the database's reactions. Any PMIDs belong to those reactions, and may not test the pair.

fumonisin B1(3-) affects CERS1 [PMID 1860857, 9872981].
CERS1 catalyses a step that precedes the step catalysed by DEGS1 [PMID 9188692, 9312549, 9355743, 9872981, 11937514, 16100120 and 13 more].
KDSR catalyses a step that precedes the step catalysed by CERS1 [PMID 9872981, 15328338, 16100120, 16793762, 18165233, 20502986 and 8 more].
Each of SPTLC1, SPTLC2, SPTLC3, SPTSSA catalyses a step that precedes the step catalysed by KDSR [PMID 9363775, 10722674, 15328338, 17023427, 17331073, 19416851 and 9 more].
acyl-CoA is consumed under control of CERS1 [PMID 9872981, 16100120, 16793762, 18165233, 20502986, 20919646 and 6 more].
N-acylsphinganine is consumed under control of DEGS1 [PMID 8449895, 9188692, 10722759, 10880336, 11937514].
L-serine zwitterion is consumed under control of SPTLC1, SPTLC2, SPTLC3, SPTSSA [PMID 9363775, 10722674, 17023427, 17331073, 19416851, 20182505 and 7 more].
palmitoyl-CoA(4-) is consumed under control of SPTLC1, SPTLC2, SPTLC3, SPTSSA [PMID 9363775].
sphinganine(1+) is consumed under control of CERS1 [PMID 9872981].
3-dehydrosphinganinium(1+) is consumed under control of KDSR [PMID 15328338].
Each of 1,2-diacyl-sn-glycero-3-phosphocholine(1+), N-acylsphingosine is used to produce 1,2-diacyl-sn-glycerol.
acyl-CoA is used to produce N-acylsphinganine; coenzyme A(4-) [PMID 4721607, 8049197, 8186247, 8241273, 8407899, 9212163 and 65 more].
N-acylsphinganine is used to produce N-acylsphingosine [PMID 8449895, 9188692, 10722759, 10880336, 11937514].
L-serine zwitterion is used to produce coenzyme A(4-) [PMID 9363775, 10722674, 17023427, 17331073, 19416851, 20182505 and 7 more]; 3-dehydrosphinganinium(1+).
palmitoyl-CoA(4-) is used to produce coenzyme A(4-) [PMID 1634876, 1735445, 1988962, 2355017, 2661017, 2669958 and 69 more]; 3-dehydrosphinganinium(1+).
sphinganine(1+) is used to produce N-acylsphinganine, coenzyme A(4-).
3-dehydrosphinganinium(1+) is used to produce sphinganine(1+).
CERS1 controls production of N-acylsphinganine [PMID 9872981]; coenzyme A(4-) [PMID 9872981, 16100120, 16793762, 18165233, 20502986, 20919646 and 6 more].
DEGS1 controls production of N-acylsphingosine [PMID 8449895, 9188692, 10722759, 10880336, 11937514].
KDSR controls production of sphinganine(1+) [PMID 15328338].
Each of SPTLC1, SPTLC2, SPTLC3, SPTSSA controls production of coenzyme A(4-) [PMID 9363775, 10722674, 17023427, 17331073, 19416851, 20182505 and 7 more]; 3-dehydrosphinganinium(1+) [PMID 9363775].
1,2-diacyl-sn-glycero-3-phosphocholine(1+) reacts with N-acylsphingosine [PMID 14685263].
acyl-CoA reacts with sphinganine(1+).
L-serine zwitterion reacts with palmitoyl-CoA(4-).
Found in complexes with one another: SPTLC1, SPTLC2, SPTSSA [PMID 14681455, 17023427, 17331073, 19416851, 33558761].
Found in complexes with one another: SPTLC1, SPTLC3, SPTSSA [PMID 14681455, 17023427, 17331073, 19416851, 19648650, 33558761].

Genes (7): CERS1, DEGS1, KDSR, SPTLC1, SPTLC2, SPTLC3, SPTSSA
Small molecules (11): 1,2-diacyl-sn-glycero-3-phosphocholine(1+); 1,2-diacyl-sn-glycerol; 3-dehydrosphinganinium(1+); L-serine zwitterion; N-acylsphinganine; N-acylsphingosine; acyl-CoA; coenzyme A(4-); fumonisin B1(3-); palmitoyl-CoA(4-); sphinganine(1+)

Pathway: sphingolipid biosynthesis (mammals)